5(S)-HETE
KEGG compound C04805
Also called: 5-Hydroxyeicosatetraenoate; 5-HETE; (6E,8Z,11Z,14Z)-(5S)-5-Hydroxyicosa-6,8,11,14-tetraenoic acid

[Properties]
Formula: C20H32O3
Exact mass: 320.2351
Mol weight: 320.47

[Reactions]
2 Glutathione + 5(S)-HPETE <=> Glutathione disulfide + 5(S)-HETE + H2O (R07034, EC 1.11.1.12)
5(S)-HETE + NADP+ <=> 5-OxoETE + NADPH + H+ (R13040, EC 1.1.1.-)

[Pathways]
Arachidonic acid metabolism (map00590)
Metabolic pathways (map01100)
Inflammatory mediator regulation of TRP channels (map04750)

[Classification]
Lipids > FA  Fatty acyls > FA03 Eicosanoids > FA0306 Hydroxy/hydroperoxyeicosatetraenoic acids

[Cross-references]
CAS: 70608-72-9
PubChem: 7367
LIPIDMAPS: LMFA03060002
NIKKAJI: J390.336B
